Curated chemical-gene interactions, Comparative Toxicogenomics Database (part 11 of 22)
Organism: Rattus norvegicus

- [the compound deficiency co-treated with Blood Glucose deficiency co-treated with Particulate Matter] results in decreased expression of PI16 mRNA (PMID 33729688)
- kaempferol inhibits the reaction [the compound deficiency results in increased expression of PIK3CG mRNA] (PMID 37923178)
- kaempferol inhibits the reaction [the compound deficiency results in increased expression of PIK3CG protein] (PMID 37923178)
- [the compound deficiency co-treated with Blood Glucose deficiency co-treated with Particulate Matter] results in decreased expression of PIK3IP1 mRNA (PMID 33729688)
- [Blood Glucose deficiency co-treated with the compound deficiency] results in increased phosphorylation of PIK3R1 protein (PMID 29560022)
- HU 308 promotes the reaction [[Blood Glucose deficiency co-treated with the compound deficiency] results in increased phosphorylation of PIK3R1 protein] (PMID 29560022)
- iodopravadoline inhibits the reaction [peoniflorin promotes the reaction [[Blood Glucose deficiency co-treated with the compound deficiency] results in increased phosphorylation of PIK3R1 protein]] (PMID 29560022)
- Quercetin inhibits the reaction [the compound deficiency results in increased expression of PIK3R1 mRNA] (PMID 26476374)
- Resveratrol inhibits the reaction [the compound deficiency results in decreased phosphorylation of PIK3R1 protein] (PMID 25352008)
- [the compound deficiency co-treated with Blood Glucose deficiency co-treated with Particulate Matter] results in increased expression of PIK3R5 mRNA (PMID 33729688)
- [dan-shen root extract co-treated with Andrographis paniculata extract] inhibits the reaction [[the compound deficiency co-treated with Blood Glucose deficiency co-treated with Particulate Matter] results in decreased expression of PIMREG mRNA] (PMID 33729688)
- [the compound deficiency co-treated with Blood Glucose deficiency co-treated with Particulate Matter] results in decreased expression of PIMREG mRNA (PMID 33729688)
- dorsomorphin inhibits the reaction [sappanone A inhibits the reaction [[the compound deficiency co-treated with the compound] results in increased expression of PINK1 protein]] (PMID 34358556)
- [the compound co-treated with Dithionite] results in decreased expression of PINK1 protein (PMID 34078833)
- [the compound deficiency co-treated with Blood Glucose deficiency] results in decreased expression of PINK1 protein (PMID 34078833)
- [the compound deficiency co-treated with the compound] results in increased expression of PINK1 protein (PMID 21159781, 34358556)
- Remifentanil inhibits the reaction [[the compound co-treated with Dithionite] results in decreased expression of PINK1 protein] (PMID 34078833)
- Remifentanil inhibits the reaction [[the compound deficiency co-treated with Blood Glucose deficiency] results in decreased expression of PINK1 protein] (PMID 34078833)
- sappanone A inhibits the reaction [[the compound deficiency co-treated with the compound] results in increased expression of PINK1 protein] (PMID 34358556)
- [the compound deficiency co-treated with Blood Glucose deficiency co-treated with Particulate Matter] results in increased expression of PIRB mRNA (PMID 33729688)
- [dan-shen root extract co-treated with Andrographis paniculata extract] inhibits the reaction [[the compound deficiency co-treated with Blood Glucose deficiency co-treated with Particulate Matter] results in decreased expression of PIRT mRNA] (PMID 33729688)
- [the compound deficiency co-treated with Blood Glucose deficiency co-treated with Particulate Matter] results in decreased expression of PIRT mRNA (PMID 33729688)
- [the compound deficiency co-treated with Blood Glucose deficiency co-treated with Particulate Matter] results in increased expression of PLAU mRNA (PMID 33729688)
- [the compound deficiency co-treated with Blood Glucose deficiency co-treated with Particulate Matter] results in increased expression of PLAUR mRNA (PMID 33729688)
- the compound results in decreased expression of and affects the localization of PLCG1 protein (PMID 12850505)
- 2-chloro-5-nitrobenzanilide inhibits the reaction [Rosiglitazone inhibits the reaction [the compound results in decreased expression of PLIN2 mRNA]] (PMID 16617452)
- 2-chloro-5-nitrobenzanilide inhibits the reaction [Rosiglitazone inhibits the reaction [the compound results in decreased expression of PLIN2 protein]] (PMID 16617452)
- Rosiglitazone inhibits the reaction [the compound results in decreased expression of PLIN2 mRNA] (PMID 16617452)
- Rosiglitazone inhibits the reaction [the compound results in decreased expression of PLIN2 protein] (PMID 16617452)
- [dan-shen root extract co-treated with Andrographis paniculata extract] inhibits the reaction [[the compound deficiency co-treated with Blood Glucose deficiency co-treated with Particulate Matter] results in decreased expression of PLK1 mRNA] (PMID 33729688)
- [the compound deficiency co-treated with Blood Glucose deficiency co-treated with Particulate Matter] results in decreased expression of PLK1 mRNA (PMID 33729688)
- [the compound deficiency co-treated with Blood Glucose deficiency co-treated with Particulate Matter] results in increased expression of PLK3 mRNA (PMID 33729688)
- [the compound deficiency co-treated with Blood Glucose deficiency co-treated with Particulate Matter] results in increased expression of PLVAP mRNA (PMID 33729688)
- [the compound deficiency co-treated with Blood Glucose deficiency co-treated with Particulate Matter] results in increased expression of PMAIP1 mRNA (PMID 33729688)
- [the compound deficiency co-treated with Blood Glucose deficiency co-treated with Particulate Matter] results in increased expression of PMEPA1 mRNA (PMID 33729688)
- [dan-shen root extract co-treated with Andrographis paniculata extract] inhibits the reaction [[the compound deficiency co-treated with Blood Glucose deficiency co-treated with Particulate Matter] results in decreased expression of PML mRNA] (PMID 33729688)
- [the compound deficiency co-treated with Blood Glucose deficiency co-treated with Particulate Matter] results in decreased expression of PML mRNA (PMID 33729688)
- [the compound deficiency co-treated with Blood Glucose deficiency co-treated with Particulate Matter] results in increased expression of POLR1G mRNA (PMID 33729688)
- [the compound deficiency co-treated with Blood Glucose deficiency co-treated with Particulate Matter] results in increased expression of POLR3G mRNA (PMID 33729688)
- [the compound deficiency co-treated with Blood Glucose deficiency co-treated with Particulate Matter] results in increased expression of PPAN mRNA (PMID 33729688)
- 2-chloro-5-nitrobenzanilide inhibits the reaction [Rosiglitazone inhibits the reaction [the compound results in decreased expression of PPARG mRNA]] (PMID 16617452)
- 2-chloro-5-nitrobenzanilide inhibits the reaction [Rosiglitazone inhibits the reaction [the compound results in decreased expression of PPARG protein]] (PMID 16617452)
- bisphenol A diglycidyl ether inhibits the reaction [Ursolic Acid inhibits the reaction [[the compound deficiency co-treated with Blood Glucose deficiency] results in decreased expression of PPARG protein]] (PMID 27274199)
- Mifepristone inhibits the reaction [[the compound deficiency co-treated with Blood Glucose deficiency] results in decreased expression of PPARG protein] (PMID 30229846)
- [the compound deficiency co-treated with Blood Glucose deficiency] results in decreased expression of PPARG protein (PMID 27274199, 30229846)
- [the compound deficiency co-treated with Glucose deficiency] results in increased expression of PPARG mRNA (PMID 37606869)
- Rosiglitazone inhibits the reaction [the compound results in decreased expression of PPARG mRNA] (PMID 16617452)
- Rosiglitazone inhibits the reaction [the compound results in decreased expression of PPARG protein] (PMID 16617452)
- tetrahydropalmatine inhibits the reaction [[the compound deficiency co-treated with Glucose deficiency] results in increased expression of PPARG mRNA] (PMID 37606869)
- Ursolic Acid inhibits the reaction [[the compound deficiency co-treated with Blood Glucose deficiency] results in decreased expression of PPARG protein] (PMID 27274199)
- dorsomorphin inhibits the reaction [sappanone A inhibits the reaction [[the compound deficiency co-treated with the compound] results in decreased expression of PPARGC1A protein]] (PMID 34358556)
- [Nitrites co-treated with the compound deficiency] results in increased expression of and results in decreased acetylation of PPARGC1A protein (PMID 22892143)
- [Nitrites co-treated with the compound deficiency] results in increased expression of PPARGC1A mRNA (PMID 22892143)
- [the compound deficiency co-treated with Blood Glucose deficiency] results in decreased expression of PPARGC1A mRNA (PMID 24898700)
- [the compound deficiency co-treated with Blood Glucose deficiency] results in decreased expression of PPARGC1A protein (PMID 24898700)
- [the compound deficiency co-treated with Glucose deficiency] results in decreased expression of PPARGC1A protein (PMID 36806343)
- [the compound deficiency co-treated with the compound] results in decreased expression of PPARGC1A protein (PMID 34358556)
- PRKAA2 mutant form inhibits the reaction [[Nitrites co-treated with the compound deficiency] results in increased expression of PPARGC1A mRNA] (PMID 22892143)
- qishen yiqi inhibits the reaction [[the compound deficiency co-treated with Glucose deficiency] results in decreased expression of PPARGC1A protein] (PMID 36806343)
- Rosiglitazone inhibits the reaction [[the compound deficiency co-treated with Blood Glucose deficiency] results in decreased expression of PPARGC1A mRNA] (PMID 24898700)
- Rosiglitazone inhibits the reaction [[the compound deficiency co-treated with Blood Glucose deficiency] results in decreased expression of PPARGC1A protein] (PMID 24898700)
- sappanone A inhibits the reaction [[the compound deficiency co-treated with the compound] results in decreased expression of PPARGC1A protein] (PMID 34358556)
- splitomicin inhibits the reaction [[Nitrites co-treated with the compound deficiency] results in increased expression of PPARGC1A mRNA] (PMID 22892143)
- [the compound deficiency co-treated with Blood Glucose deficiency co-treated with Particulate Matter] results in decreased expression of PPL mRNA (PMID 33729688)
- 15-Hydroxy-11 alpha,9 alpha-(epoxymethano)prosta-5,13-dienoic Acid inhibits the reaction [notoginsenoside R1 inhibits the reaction [[the compound co-treated with [the compound deficiency co-treated with Glucose deficiency]] results in increased phosphorylation of PPP1R12A protein]] (PMID 25305180)
- notoginsenoside R1 inhibits the reaction [[the compound co-treated with [the compound deficiency co-treated with Glucose deficiency]] results in increased phosphorylation of PPP1R12A protein] (PMID 25305180)
- [the compound co-treated with [the compound deficiency co-treated with Glucose deficiency]] results in increased phosphorylation of PPP1R12A protein (PMID 25305180)
- Y 27632 inhibits the reaction [[the compound co-treated with [the compound deficiency co-treated with Glucose deficiency]] results in increased phosphorylation of PPP1R12A protein] (PMID 25305180)
- [the compound deficiency co-treated with Blood Glucose deficiency co-treated with Particulate Matter] results in decreased expression of PPP1R3A mRNA (PMID 33729688)
- [the compound deficiency co-treated with Blood Glucose deficiency co-treated with Particulate Matter] results in decreased expression of PPP2R3A mRNA (PMID 33729688)
- [the compound deficiency co-treated with Blood Glucose deficiency co-treated with Particulate Matter] results in increased expression of PRAM1 mRNA (PMID 33729688)
- [the compound deficiency co-treated with Blood Glucose deficiency co-treated with Particulate Matter] results in increased expression of PRELID3B mRNA (PMID 33729688)
- [the compound deficiency co-treated with Blood Glucose deficiency co-treated with Particulate Matter] results in increased expression of PRG4 mRNA (PMID 33729688)
- the compound deficiency results in decreased expression of [PRKAA1 protein binds to PRKAA2 protein] (PMID 28983604)
- sanggenone C inhibits the reaction [the compound deficiency results in decreased expression of [PRKAA1 protein binds to PRKAA2 protein]] (PMID 28983604)
- 2-(4-methoxyphenyl)ethyl-2-acetamido-2-deoxyglucopyranoside inhibits the reaction [[the compound co-treated with Glucose deficiency] results in decreased expression of PRKAR2B protein] (PMID 24726522)
- [the compound co-treated with Glucose deficiency] results in decreased expression of PRKAR2B protein (PMID 24726522)
- rhodioloside inhibits the reaction [[the compound co-treated with Glucose deficiency] results in decreased expression of PRKAR2B protein] (PMID 24726522)
- [the compound deficiency co-treated with Blood Glucose deficiency co-treated with Particulate Matter] results in decreased expression of PRKCE mRNA (PMID 33729688)
- dorsomorphin inhibits the reaction [sappanone A inhibits the reaction [[the compound deficiency co-treated with the compound] results in decreased expression of PRKN protein]] (PMID 34358556)
- [the compound deficiency co-treated with the compound] results in decreased expression of PRKN protein (PMID 34358556)
- sappanone A inhibits the reaction [[the compound deficiency co-treated with the compound] results in decreased expression of PRKN protein] (PMID 34358556)
- [the compound deficiency co-treated with Blood Glucose deficiency co-treated with Particulate Matter] results in increased expression of PRND mRNA (PMID 33729688)
- [the compound deficiency co-treated with Blood Glucose deficiency co-treated with Particulate Matter] results in increased expression of PROCR mRNA (PMID 33729688)
- [the compound deficiency co-treated with Blood Glucose deficiency co-treated with Particulate Matter] results in increased expression of PRR5L mRNA (PMID 33729688)
- [the compound deficiency co-treated with Blood Glucose deficiency co-treated with Particulate Matter] results in decreased expression of PSMB8 mRNA (PMID 33729688)
- [the compound deficiency co-treated with Blood Glucose deficiency co-treated with Particulate Matter] results in increased expression of PSTPIP1 mRNA (PMID 33729688)
- [the compound deficiency co-treated with Blood Glucose deficiency co-treated with Particulate Matter] results in increased expression of PTGER2 mRNA (PMID 33729688)
- [the compound deficiency co-treated with Blood Glucose deficiency co-treated with Particulate Matter] results in increased expression of PTGES mRNA (PMID 33729688)
- Metoprolol inhibits the reaction [the compound deficiency results in increased expression of PTGS2 mRNA] (PMID 21615343)
- [the compound deficiency co-treated with Blood Glucose deficiency co-treated with Particulate Matter] results in increased expression of PTGS2 mRNA (PMID 33729688)
- [the compound deficiency co-treated with Blood Glucose deficiency] results in increased expression of PTGS2 mRNA (PMID 11567657)
- [the compound deficiency co-treated with Blood Glucose deficiency] results in increased expression of PTGS2 protein (PMID 11567657)
- [the compound deficiency co-treated with Glucose deficiency] results in increased expression of PTGS2 mRNA (PMID 36806343)
- qishen yiqi inhibits the reaction [[the compound deficiency co-treated with Glucose deficiency] results in increased expression of PTGS2 mRNA] (PMID 36806343)
- Isoflurane affects the reaction [[the compound deficiency co-treated with Glucose deficiency] results in decreased phosphorylation of PTK2 protein] (PMID 15194624)
- [the compound deficiency co-treated with Glucose deficiency] results in decreased phosphorylation of PTK2 protein (PMID 15194624)
- Thiopental affects the reaction [[the compound deficiency co-treated with Glucose deficiency] results in decreased phosphorylation of PTK2 protein] (PMID 15194624)
- [the compound deficiency co-treated with Blood Glucose deficiency co-treated with Particulate Matter] results in decreased expression of PTPN3 mRNA (PMID 33729688)
- [the compound deficiency co-treated with Blood Glucose deficiency co-treated with Particulate Matter] results in increased expression of PTPRC mRNA (PMID 33729688)
- [the compound deficiency co-treated with Blood Glucose deficiency co-treated with Particulate Matter] results in decreased expression of PTPRD mRNA (PMID 33729688)
- [the compound deficiency co-treated with Blood Glucose deficiency co-treated with Particulate Matter] results in increased expression of PTPRN mRNA (PMID 33729688)
- [the compound deficiency co-treated with Blood Glucose deficiency co-treated with Particulate Matter] results in increased expression of PUM3 mRNA (PMID 33729688)
- [the compound deficiency co-treated with Blood Glucose deficiency co-treated with Particulate Matter] results in increased expression of PVR mRNA (PMID 33729688)
- Resveratrol inhibits the reaction [the compound deficiency results in increased expression of PXDN mRNA] (PMID 24492474)
- Resveratrol inhibits the reaction [the compound deficiency results in increased expression of PXDN protein] (PMID 24492474)
- [dan-shen root extract co-treated with Andrographis paniculata extract] inhibits the reaction [[the compound deficiency co-treated with Blood Glucose deficiency co-treated with Particulate Matter] results in increased expression of PYCARD mRNA] (PMID 33729688)
- [dan-shen root extract co-treated with Andrographis paniculata extract] inhibits the reaction [[the compound deficiency co-treated with Blood Glucose deficiency co-treated with Particulate Matter] results in increased expression of PYCARD protein] (PMID 33729688)
- diosmetin inhibits the reaction [[the compound deficiency co-treated with Glucose deficiency] results in increased expression of PYCARD protein] (PMID 35191607)
- [the compound deficiency co-treated with Blood Glucose deficiency co-treated with Particulate Matter] results in increased expression of PYCARD mRNA (PMID 33729688)
- [the compound deficiency co-treated with Blood Glucose deficiency co-treated with Particulate Matter] results in increased expression of PYCARD protein (PMID 33729688)
- [the compound deficiency co-treated with Glucose deficiency] results in increased expression of PYCARD protein (PMID 35191607)
- [the compound deficiency co-treated with Blood Glucose deficiency co-treated with Particulate Matter] results in increased expression of PYGL mRNA (PMID 33729688)
- [the compound deficiency co-treated with Blood Glucose deficiency co-treated with Particulate Matter] results in increased expression of RAB44 mRNA (PMID 33729688)
- [dan-shen root extract co-treated with Andrographis paniculata extract] inhibits the reaction [[the compound deficiency co-treated with Blood Glucose deficiency co-treated with Particulate Matter] results in decreased expression of RACGAP1 mRNA] (PMID 33729688)
- [the compound deficiency co-treated with Blood Glucose deficiency co-treated with Particulate Matter] results in decreased expression of RACGAP1 mRNA (PMID 33729688)
- [the compound deficiency co-treated with Blood Glucose deficiency co-treated with Particulate Matter] results in increased expression of RAI14 mRNA (PMID 33729688)
- [the compound deficiency co-treated with Blood Glucose deficiency co-treated with Particulate Matter] results in decreased expression of RARRES1 mRNA (PMID 33729688)
- [the compound deficiency co-treated with Blood Glucose deficiency co-treated with Particulate Matter] results in increased expression of RASAL3 mRNA (PMID 33729688)
- [the compound deficiency co-treated with Blood Glucose deficiency co-treated with Particulate Matter] results in increased expression of RASGRP4 mRNA (PMID 33729688)
- [the compound deficiency co-treated with Blood Glucose deficiency co-treated with Particulate Matter] results in increased expression of RASSF5 mRNA (PMID 33729688)
- [the compound deficiency co-treated with Blood Glucose deficiency co-treated with Particulate Matter] results in decreased expression of RBFOX1 mRNA (PMID 33729688)
- [the compound deficiency co-treated with Blood Glucose deficiency co-treated with Particulate Matter] results in increased expression of RBM15B mRNA (PMID 33729688)
- [the compound deficiency co-treated with Blood Glucose deficiency co-treated with Particulate Matter] results in increased expression of RBMXL1B mRNA (PMID 33729688)
- N-(N-(3,5-difluorophenacetyl)alanyl)phenylglycine tert-butyl ester inhibits the reaction [the compound deficiency results in increased expression of RBPJ mRNA] (PMID 24223152)
- [the compound deficiency co-treated with Blood Glucose deficiency co-treated with Particulate Matter] results in increased expression of RCAN1 mRNA (PMID 33729688)
- [the compound deficiency co-treated with Blood Glucose deficiency co-treated with Particulate Matter] results in increased expression of RCL1 mRNA (PMID 33729688)
- [the compound deficiency co-treated with Blood Glucose deficiency co-treated with Particulate Matter] results in increased expression of REG3G mRNA (PMID 33729688)
- [Blood Glucose deficiency co-treated with the compound deficiency] results in increased expression of RELA protein (PMID 25322861)
- cobaltous chloride inhibits the reaction [the compound deficiency results in increased expression of RELA protein] (PMID 21296072)
- cobaltous chloride inhibits the reaction [the compound deficiency results in increased localization of and results in increased activity of RELA protein] (PMID 18635243)
- Lipopolysaccharides promotes the reaction [the compound deficiency results in increased expression of RELA protein] (PMID 23082119)
- N-(N-(3,5-difluorophenacetyl)alanyl)phenylglycine tert-butyl ester inhibits the reaction [the compound deficiency results in increased expression of RELA protein] (PMID 24223152)
- [[the compound deficiency co-treated with Blood Glucose deficiency] co-treated with [the compound co-treated with Blood Glucose]] results in increased expression of RELA protein (PMID 27064547)
- [the compound deficiency co-treated with the compound] results in increased expression of and affects the localization of RELA protein (PMID 27064547)
- [the compound deficiency co-treated with the compound] results in increased expression of RELA mRNA (PMID 27064547)
- the compound deficiency results in increased localization of and results in increased activity of RELA protein (PMID 18635243)
- prolinedithiocarbamate inhibits the reaction [Lipopolysaccharides promotes the reaction [the compound deficiency results in increased expression of RELA protein]] (PMID 23082119)
- prolinedithiocarbamate inhibits the reaction [the compound deficiency results in increased expression of RELA protein] (PMID 23082119)
- Resveratrol inhibits the reaction [[[the compound deficiency co-treated with Blood Glucose deficiency] co-treated with [the compound co-treated with Blood Glucose]] results in increased expression of RELA protein] (PMID 27064547)
- Resveratrol inhibits the reaction [[the compound deficiency co-treated with the compound] results in increased expression of and affects the localization of RELA protein] (PMID 27064547)
- Resveratrol inhibits the reaction [[the compound deficiency co-treated with the compound] results in increased expression of RELA mRNA] (PMID 27064547)
- [Ozone co-treated with the compound] inhibits the reaction [[Desoxycorticosterone Acetate co-treated with Sodium Chloride] results in decreased expression of REN protein] (PMID 26550192)
- [the compound deficiency co-treated with Blood Glucose deficiency co-treated with Particulate Matter] results in increased expression of RETNLG mRNA (PMID 33729688)
- [dan-shen root extract co-treated with Andrographis paniculata extract] inhibits the reaction [[the compound deficiency co-treated with Blood Glucose deficiency co-treated with Particulate Matter] results in decreased expression of RGD1309362 mRNA] (PMID 33729688)
- [the compound deficiency co-treated with Blood Glucose deficiency co-treated with Particulate Matter] results in decreased expression of RGD1309362 mRNA (PMID 33729688)
- [the compound deficiency co-treated with Blood Glucose deficiency co-treated with Particulate Matter] results in increased expression of RGD1564480 mRNA (PMID 33729688)
- [the compound deficiency co-treated with Blood Glucose deficiency co-treated with Particulate Matter] results in increased expression of RGS14 mRNA (PMID 33729688)
- [the compound deficiency co-treated with Blood Glucose deficiency co-treated with Particulate Matter] results in increased expression of RGS16 mRNA (PMID 33729688)
- [dan-shen root extract co-treated with Andrographis paniculata extract] inhibits the reaction [[the compound deficiency co-treated with Blood Glucose deficiency co-treated with Particulate Matter] results in decreased expression of RIGI mRNA] (PMID 33729688)
- [the compound deficiency co-treated with Blood Glucose deficiency co-treated with Particulate Matter] results in decreased expression of RIGI mRNA (PMID 33729688)
- [the compound deficiency co-treated with Blood Glucose deficiency] results in increased expression of RIPK1 protein (PMID 29605020)
- [the compound deficiency co-treated with Blood Glucose deficiency] results in increased expression of RIPK3 protein (PMID 29605020)
- [dan-shen root extract co-treated with Andrographis paniculata extract] inhibits the reaction [[the compound deficiency co-treated with Blood Glucose deficiency co-treated with Particulate Matter] results in decreased expression of RN7SL1 mRNA] (PMID 33729688)
- [the compound deficiency co-treated with Blood Glucose deficiency co-treated with Particulate Matter] results in decreased expression of RN7SL1 mRNA (PMID 33729688)
- [the compound deficiency co-treated with Blood Glucose deficiency co-treated with Particulate Matter] results in increased expression of RND1 mRNA (PMID 33729688)
- [the compound deficiency co-treated with Blood Glucose deficiency co-treated with Particulate Matter] results in decreased expression of RNF207 mRNA (PMID 33729688)
- [dan-shen root extract co-treated with Andrographis paniculata extract] inhibits the reaction [[the compound deficiency co-treated with Blood Glucose deficiency co-treated with Particulate Matter] results in decreased expression of RNF213 mRNA] (PMID 33729688)
- [the compound deficiency co-treated with Blood Glucose deficiency co-treated with Particulate Matter] results in decreased expression of RNF213 mRNA (PMID 33729688)
- notoginsenoside R1 inhibits the reaction [[the compound co-treated with [the compound deficiency co-treated with Glucose deficiency]] results in increased expression of ROCK1 protein] (PMID 25305180)
- [the compound co-treated with [the compound deficiency co-treated with Glucose deficiency]] results in increased expression of ROCK1 protein (PMID 25305180)
- Quercetin inhibits the reaction [the compound deficiency results in increased expression of ROCK2 mRNA] (PMID 26476374)
- RPL13A protein results in decreased susceptibility to [the compound deficiency co-treated with Glucose deficiency] (PMID 21124846)
- [the compound deficiency co-treated with Blood Glucose deficiency co-treated with Particulate Matter] results in increased expression of RPP38 mRNA (PMID 33729688)
- RPSA protein results in decreased susceptibility to [the compound deficiency co-treated with Glucose deficiency] (PMID 21124846)
- [the compound deficiency co-treated with Blood Glucose deficiency co-treated with Particulate Matter] results in decreased expression of RRAGD mRNA (PMID 33729688)
- [the compound deficiency co-treated with Blood Glucose deficiency co-treated with Particulate Matter] results in increased expression of RRP12 mRNA (PMID 33729688)
- [dan-shen root extract co-treated with Andrographis paniculata extract] inhibits the reaction [[the compound deficiency co-treated with Blood Glucose deficiency co-treated with Particulate Matter] results in decreased expression of RSAD2 mRNA] (PMID 33729688)
- [the compound deficiency co-treated with Blood Glucose deficiency co-treated with Particulate Matter] results in decreased expression of RSAD2 mRNA (PMID 33729688)
- Quercetin inhibits the reaction [the compound deficiency results in decreased expression of RSPO3 mRNA] (PMID 26476374)
- [dan-shen root extract co-treated with Andrographis paniculata extract] inhibits the reaction [[the compound deficiency co-treated with Blood Glucose deficiency co-treated with Particulate Matter] results in decreased expression of RT1-S3 mRNA] (PMID 33729688)
- [the compound deficiency co-treated with Blood Glucose deficiency co-treated with Particulate Matter] results in decreased expression of RT1-S3 mRNA (PMID 33729688)
- [dan-shen root extract co-treated with Andrographis paniculata extract] inhibits the reaction [[the compound deficiency co-treated with Blood Glucose deficiency co-treated with Particulate Matter] results in decreased expression of RTP4 mRNA] (PMID 33729688)
- [the compound deficiency co-treated with Blood Glucose deficiency co-treated with Particulate Matter] results in decreased expression of RTP4 mRNA (PMID 33729688)
- [the compound deficiency co-treated with Blood Glucose deficiency co-treated with Particulate Matter] results in increased expression of RUBCNL mRNA (PMID 33729688)

Compound: Oxygen (MeSH D010100)
